Organism: Escherichia coli K-12 MG1655
EC: 2.1.1.228
Location: Cytoplasm (Potential)
General function: Involved in RNA binding
Specific function: Specifically methylates guanosine-37 in various tRNAs

Metabolites:
S-Adenosylhomocysteine; S-Adenosylmethionine

Gene Ontology:
Function: binding; catalytic activity; methyltransferase activity; nucleic acid binding; RNA binding; RNA methyltransferase activity; transferase activity; transferase activity, transferring one-carbon groups; tRNA (guanine) methyltransferase activity; tRNA (guanine-N1-)-methyltransferase activity; tRNA methyltransferase activity
Process: cellular macromolecule metabolic process; macromolecule metabolic process; metabolic process; ncRNA metabolic process; RNA metabolic process; tRNA metabolic process; tRNA processing

References:
PMID 9278503, PMID 6357787, PMID 14583191, PMID 16738553, PMID 6337136, PMID 9205837

Protein: tRNA (guanine-N(1)-)-methyltransferase (trmD, b2607, UniProt P0A873); also called M1G-methyltransferase, tRNA [GM37] methyltransferase